# Palmitoyltransferase ZDHHC9 (gene ZDHHC9, UniProt Q58DA8, BMDBP00248)

Organism: Bos taurus
Type: enzyme
EC: 2.3.1.225
General function: Involved in acyltransferase activity
Specific function: The ZDHHC9-GOLGA7 complex is a palmitoyltransferase specific for HRAS and NRAS.

## Associated metabolites
Palmityl-CoA